SSBP4 (single stranded DNA binding protein 4)
Signalling relations curated in SPIKE. Organism: Homo sapiens.

Upstream: ATR regulates (effect not stated) SSBP4 by phosphorylation. QIN [Mu 2007, PMID 17478428]
Interacts with: LDB1 (IP) [PMID 16713569]; IL36RN (IP) [PMID 16189514]